SUMO-peptides (cpd28164) in ModelSEED biochemistry

Synonyms: a mature small ubiquitin-like modifier (SUMO) peptide

MetaCyc SUMO-peptides

Formed in:
- SUMO-propeptides <=> SUMO-peptides (rxn18131, EC 3.4.22.68)
- H2O + SUMO-propeptides <=> SUMO-peptides (rxn46473, EC 3.4.22.68)